Pathway figure: Alternative splicing promotes tumour aggressiveness and drug resistance in African American prostate cancer
Paper: Alternative splicing promotes tumour aggressiveness and drug resistance in African American prostate cancer. Bi-Dar Wang, et al. Nat Commun. 2017;8:15921. PMC5497057, F2
Possible Homo sapiens genes, matched automatically to the figure's text: EGFR, PDGFRA, INSR, RASGRP2, NF1, PTEN, MDM2, CDK6, CDK4, ATM, TSC2, TSC1, CTNNB1, RB1, TP53, APC, MTOR, STK11, BAK1

Caption: DS events in AA PCa versus EA PCa were frequently detected in multiple oncogenic signalling pathways. Depicted pathway is a composite of PI3K/AKT/mTOR, RAS/RAF/MAPK, CDK/RB1, MDM2/TP53 and WNT/GSK3/CTNNB1/APC signalling. Open figures indicate oncogenes and closed figures indicate tumour suppressor genes. ‘DS’ indicates that a differential alternative splicing event was detected for a particular oncogene or tumour suppressor gene.
